Curated chemical-gene interactions, Comparative Toxicogenomics Database
Organism: Homo sapiens

Effects on cell and tissue processes:
- the compound affects xenobiotic metabolic process (PMID 25745819)

Compound: eslicarbazepine (MeSH C571001)
